Reaction: Caseins (MNXM497010) + H2O (WATER) = 2 Peptides (MNXM588971)
Not balanced or not checked.

The same reaction in each source database:
- ModelSEED: H2O + Caseins = 2 Peptides

Names: chymosin; 3.4.23.4-RXN.c; rennin (but this should be avoided since it leads to confusion with renin)
EC numbers: 3.4.23.4 (chymosin)
Source identifiers: ModelSEED rxn18139
MetaNetX MNXR174477
